Pathway figure: In Vino Veritas
Paper: President's Address: Common Mechanisms of Multiple Diseases: Why Vegetables and Exercise Are Good for You. R. Wayne Alexander. Trans Am Clin Climatol Assoc. 2010;121:1-20. PMC2917156, F6

Caption: In Vino Veritas. Mechanism of Action of Resveratrol. Resveratrol Stimulates the Sirt1-PGC-1α Pathway. Resveratrol improves insulin sensitivity in mice by stimulating mitochondrial function via the Sirt1-PGC-1α pathway. Under basal conditions PGC-1α is heavily acetylated and inactivated by GCN5. Elevations in cellular NAD+ during fasting and in response to exercise trigger the Sirt1-mediated deacetylation of PGC-1α. Deacetylated PGC-1α stimulates genes for oxidative phosphorylation in part by functioning as a coactivator for nuclear respiratory factor-1 (NRF-1). Resveratrol increases Sirt1 activation under high-fat diet conditions by increasing the affinity of Sirt1 for NAD+ and for acetylated PGC-1α. (Kos S, Montminy M. Cell 2006;127:1091–93. With permission).
